Candidate Homo sapiens genes, from OCR of the figure and alias matching: EGF, AREG, TGFA, NRG1, NRG2, EREG, NRG3, NRG4, ERBB2, ERBB3, ERBB4

Caption: ErbB family kinase pathway
Paper: Natural Metabolites as Modulators of Sensing and Signaling Mechanisms: Unlocking Anti-Ovarian Cancer Potential. Megha Verma, et al. Biomedicines. 2025 Aug;13(8). PMC12383476, F5
Pathway figure: Natural Metabolites as Modulators of Sensing and Signaling Mechanisms: Unlocking Anti-Ovarian Cancer Potential
